Organism: Homo sapiens
Source: miRTarBase
Content: experimentally tested microRNA to target interactions; genes are those of the organism named

Repressed targets with strong evidence (4):
- APLN (apelin): Immunohistochemistry (IHC), Luciferase reporter assay, Western blotting (site CUGAGACUACCGCUCAACCCAG); PMID 32803505
- CD44 (CD44 molecule (IN blood group)): Luciferase reporter assay, Western blotting, qRT-PCR; PMID 31892992
- FGF13 (fibroblast growth factor 13): Immunohistochemistry (IHC), Luciferase reporter assay, Western blotting (site UUGAGUUGUAUUGUCAACCCCAG); PMID 32803505
- STMN1 (stathmin 1): Luciferase reporter assay, qRT-PCR, Western blot; PMID 27904764

Weak evidence from CLASH, PMID 23622248 (3):
CRKL, AEN, RPS19

Weak evidence from HITS-CLIP, PMID 19536157 (5):
FTCD, MGAT5, NUP93, SDK2, ZNF669

Weak evidence from HITS-CLIP, PMID 23313552 (8):
- AKAP6 (A-kinase anchoring protein 6)
- CACNG8 (calcium voltage-gated channel auxiliary subunit gamma 8)
- FLYWCH2 (FLYWCH family member 2)
- HEATR5A (HEAT repeat containing 5A)
- LARS1 (leucyl-tRNA synthetase 1)
- MAP4K2 (mitogen-activated protein kinase kinase kinase kinase 2)
- ORMDL2 (ORMDL sphingolipid biosynthesis regulator 2)
- TRAT1 (T cell receptor associated transmembrane adaptor 1)

Weak evidence from HITS-CLIP, PMID 23706177 (1):
TRMT9B

Weak evidence from HITS-CLIP, PMID 23824327 (73):
- ANKRD33B (ankyrin repeat domain 33B)
- API5 (apoptosis inhibitor 5)
- ART4 (ADP-ribosyltransferase 4 (inactive) (Dombrock blood group))
- ATP5MC1 (ATP synthase membrane subunit c locus 1)
- ATXN3 (ataxin 3)
- BACE2 (beta-secretase 2)
- BMP7 (bone morphogenetic protein 7)
- BORCS7 (BLOC-1 related complex subunit 7)
- C2orf68 (chromosome 2 open reading frame 68)
- C6orf132 (chromosome 6 open reading frame 132)
- C6orf89 (chromosome 6 open reading frame 89)
- C8orf17 (chromosome 8 putative open reading frame 17)
- CCS (copper chaperone for superoxide dismutase)
- CLN8 (CLN8 transmembrane ER and ERGIC protein)
- CYCS (cytochrome c, somatic)
- DENND6A (DENN domain containing 6A)
- DPP8 (dipeptidyl peptidase 8)
- FAHD1 (FAH domain containing oxaloacetate decarboxylase 1)
- GAN (gigaxonin)
- GDE1 (glycerophosphodiester phosphodiesterase 1)
- GMEB1 (glucocorticoid modulatory element binding protein 1)
- GNE (glucosamine (UDP-N-acetyl)-2-epimerase/N-acetylmannosamine kinase)
- GPR156 (G protein-coupled receptor 156)
- GRK3 (G protein-coupled receptor kinase 3)
- GUCA1B (guanylate cyclase activator 1B)
- ICA1L (islet cell autoantigen 1 like)
- IFNAR1 (interferon alpha and beta receptor subunit 1)
- IPO9 (importin 9)
- KIAA0586 (KIAA0586)
- KIR3DX1 (killer cell immunoglobulin like receptor, three Ig domains X1 (pseudogene))
- KLHL27 (kelch like family member 27)
- KREMEN1 (kringle containing transmembrane protein 1)
- LYPLA1 (lysophospholipase 1)
- MACC1 (MET transcriptional regulator MACC1)
- MAVS (mitochondrial antiviral signaling protein)
- MINDY1 (MINDY lysine 48 deubiquitinase 1)
- MIOX (myo-inositol oxygenase)
- MSRB3 (methionine sulfoxide reductase B3)
- NTMT1 (N-terminal Xaa-Pro-Lys N-methyltransferase 1)
- PAK3 (p21 (RAC1) activated kinase 3)
- PHF20 (PHD finger protein 20)
- PLIN3 (perilipin 3)
- POLR3A (RNA polymerase III subunit A)
- PPDPF (pancreatic progenitor cell differentiation and proliferation factor)
- PURB (purine rich element binding protein B)
- RHOBTB3 (Rho related BTB domain containing 3)
- RNF19B (ring finger protein 19B)
- RRP36 (ribosomal RNA processing 36)
- RSBN1L (round spermatid basic protein 1 like)
- SLC26A2 (solute carrier family 26 member 2)
- SLC38A5 (solute carrier family 38 member 5)
- SMCR8 (SMCR8-C9orf72 complex subunit)
- SPPL3 (signal peptide peptidase like 3)
- TAOK1 (TAO kinase 1)
- THBS2 (thrombospondin 2)
- TIAL1 (TIA1 cytotoxic granule associated RNA binding protein like 1)
- TMEM192 (transmembrane protein 192)
- TTPAL (alpha tocopherol transfer protein like)
- UTP6 (UTP6 small subunit processome component)
- VHL (von Hippel-Lindau tumor suppressor)
- WDPCP (WD repeat containing planar cell polarity effector)
- YIPF4 (Yip1 domain family member 4)
- ZC2HC1A (zinc finger C2HC-type containing 1A)
- ZMYM1 (zinc finger MYM-type containing 1)
- ZNF101 (zinc finger protein 101)
- ZNF384 (zinc finger protein 384)
- ZNF556 (zinc finger protein 556)
- ZNF677 (zinc finger protein 677)
- ZNF701 (zinc finger protein 701)
- ZNF708 (zinc finger protein 708)
- ZNF793 (zinc finger protein 793)
- ZNF813 (zinc finger protein 813)
- ZNF878 (zinc finger protein 878)

Weak evidence from HITS-CLIP, PMID 27418678 (8):
TMEM245, POLL, GPR155, FLVCR1, ERVMER34-1, TNFAIP8, RAB27A, C19orf47

Weak evidence from Microarray, qRT-PCR, PMID 22752226 (2):
CRIM1 IFIT2

Weak evidence from PAR-CLIP, PMID 20371350 (8):
FXN HOXC8 RBPJ RPP14 SLC35E2A UGT2B4 ZNF138 ZRANB3

Weak evidence from PAR-CLIP, PMID 21572407 (5):
CLPP, MYO1C, PCYT1A, PUM2, RIMOC1

Weak evidence from PAR-CLIP, PMID 22012620 (10):
GJD3, COL9A2, RAB13, ZFP14, TMF1, TNRC6A, RRAD, PHB2, MAP2K2, CMBL

Weak evidence from PAR-CLIP, PMID 22291592 (1):
- ALDOA (aldolase, fructose-bisphosphate A)

Weak evidence from PAR-CLIP, PMID 23446348 (70):
A1CF ATP8B1 BMP8B C3orf62 CACNG1 CAVIN1 CHAF1B COQ10B DEGS1 DIPK2B DIS3L DNASE2 FBXL13 FGB FXYD5 GDPD1 GGCX GLA GMPS GPN2 GSTK1 HACD4 ISY1 KCNA7 LMOD3
LYRM7 MANEAL MYPN NDUFV3 NKAP NOA1 NPFFR1 NR2F6 OTUD6A PAQR3 PGPEP1 PRKN PSMB9 PTGR2 PYCARD QSOX1 RAB3B RBM28 RCAN3 RDH11 RESF1 RPL4 RSL1D1 RTF1 SLC25A45
SLC27A4 SLC38A7 SLC4A1 SOCS5 SPRING1 SRSF10 SYNPO2L TCF23 THAP8 TMEM154 TRIM72 TRPV2 ZBTB47 ZKSCAN4 ZNF347 ZNF366 ZNF491 ZNF573 ZNF788P ZNF8

Weak evidence from PAR-CLIP, PMID 23592263 (6):
- DNAJC10 (DnaJ heat shock protein family (Hsp40) member C10)
- UBE4A (ubiquitination factor E4A)
- ZNF24 (zinc finger protein 24)
- BTG2 (BTG anti-proliferation factor 2)
- CHAC1 (ChaC glutathione specific gamma-glutamylcyclotransferase 1)
- HOXB13 (homeobox B13)

Weak evidence from PAR-CLIP, PMID 24398324 (2):
HSPB8, ZFP36L1

Weak evidence from PAR-CLIP, PMID 26701625 (7):
- ANP32B (acidic nuclear phosphoprotein 32 family member B)
- CPSF7 (cleavage and polyadenylation specific factor 7)
- FOXJ2 (forkhead box J2)
- JADE2 (jade family PHD finger 2)
- MLF2 (myeloid leukemia factor 2)
- PDLIM5 (PDZ and LIM domain 5)
- TNRC18 (trinucleotide repeat containing 18)

Weak evidence from PAR-CLIP, PMID 27292025 (5):
- ZNF747 (zinc finger protein 747)
- METTL2B (methyltransferase 2B, tRNA N3-cytidine)
- TOR2A (torsin family 2 member A)
- GSTO1 (glutathione S-transferase omega 1)
- ADD1 (adducin 1)

microRNA: hsa-miR-193b-5p
